# polyribonucleotide:phosphate guanylyltransferase
KEGG reaction R00439

Equation:
RNA + Orthophosphate <=> RNA + GDP

Compounds:
- Orthophosphate (C00009, H3PO4)
- GDP (C00035, C10H15N5O11P2)
- RNA (C00046, C10H18O13P2R2(C5H8O6PR)n)

Substrate-product pairs:
- GDP / RNA (RC02795)

Enzymes:
- polyribonucleotide nucleotidyltransferase (EC 2.7.7.8)
